YNCD0031C (SGD:S000006638)
GO-CAM causal activity model. Organism: Saccharomyces cerevisiae S288C.

Annotated activities:
- YNCD0031C acts in translational elongation [PMID 9023104]
- YNCD0031C has triplet codon-amino acid adaptor activity [PMID 9023104]
Other statements:
- YNCD0031C (located in cytosol) [PMID 9023104]